The p-Aminobenzoyl-glutamate Transporter (AbgT) Family (TC 2.A.68)
============================================================

Transporter Classification Database family. Class 2: Electrochemical Potential-driven Transporters; subclass 2.A: Porters (uniporters, symporters, antiporters). Superfamily: IT Superfamily.

The AbgT family consists of the AbgT (YdaH) protein of E. coli (Hussein et al., 1998) and the MtrF drug exporter of Neisseria gonorrhoeae (Folster and Shafer, 2005). The former protein is apparently cryptic in wild-type cells, but when expressed on a high copy number plasmid, or when expressed at higher levels due to mutation, it appeared to allow uptake (Km = 123 nM) and subsequent utilization of p-aminobenzoyl-glutamate as a source of p-aminobenzoate for p-aminobenzoate auxotrophs (Carter et al., 2007). p-Aminobenzoate is a constituent of and a precursor for the biosynthesis of folic acid. MtrF was annotated as a putative drug efflux pump (Folster and Shafer, 2005).

AbgT is 510 amino acyl residues long and has 12-13 putative transmembrane α-helical spanners (TMSs). MtrF is 522 aas long and has 11 or 12 putative TMSs. They are distant members of the Ion Transporter (IT) superfamily (Prakash et al., 2003; Rabus et al., 1999).The 3-d structures of MtrF and a YdaH homologue have been solved, and functional studies show that it is a drug exporter. The 3-d structure shows that it has 9 TMSs with hairpin entry loops (Su et al. 2015).

The abgT gene is preceded by two genes, abgA and abgB, which code for homologous amino acyl amino hydrolases and hydrolyze p-aminobenzoyl glutamate to p-aminobenzoate and glutamate (Carter et al,. 2007). Because of the structural similarity of p-aminobenzoyl-glutatmate to peptides, and the enzymatic activities of the abgA and abgB gene products, it has been suggested that AbgT is also a peptide transporter (Carter et al., 2007). Demonstration of an energy requirement suggested an H+-dependent mechanism (Carter et al., 2007). Expression of these genes is regulated by AbgR and an unknown effector.

As noted above, the AbgT family of transporters has been thought to contribute to bacterial folate biosynthesis by importing the catabolite p-aminobenzoyl-glutamate for producing folate. Approximately 13,000 putative family members were identified in 2015 (Delmar and Yu 2015). The X-ray structures of the full-length Alcanivorax borkumensis YdaH (AbgT) and Neisseria gonorrhoeae MtrF proteins. The structures revealed that these two transporters assemble as dimers with architectures distinct from all other families of transporters for which 3-d structures were available. Both YdaH and MtrF are bowl-shaped dimers with a solvent-filled basin extending from the cytoplasm halfway across the membrane bilayer. The protomers of YdaH and MtrF contain nine transmembrane helices and two hairpins (Delmar and Yu 2015) which suggested a plausible pathway for substrate transport. A combination of the crystal structure, genetic analyses and substrate accumulation assays indicated that both YdaH and MtrF behave as exporters, capable of removing the folate metabolite p-aminobenzoic acid from bacterial cells. In fact, it was shown that both YdaH and MtrF participate as antibiotic efflux pumps, mediating bacterial resistance to sulfonamide antimetabolite drugs. Possibly, many AbgT-family transporters act as exporters, conferring resistance to sulfonamides (Delmar and Yu 2015).

The generalized transport reaction initially proposed for AbgT is:

p-aminobenzoyl-glutamate (out) + nH+ (out) → p-aminobenzoyl-glutamate (in) + nH+ (in)

but the more recently proposed transport reaction is:

Sulfonamide drugs (in) + H+ (out) → Sulfonamide drugs (out) + H+ (in)